atp1a1a.1 (ZFIN:ZDB-GENE-001212-1)
GO-CAM causal activity model. Organism: Danio rerio.

Annotated activities:
- atp1a1a.1 has P-type sodium:potassium-exchanging transporter activity [mutant phenotype: PMID 14602677]
- atp1a1a.1 acts causally upstream of or within embryonic heart tube morphogenesis [mutant phenotype: PMID 22182522]
- atp1a1a.1 acts causally upstream of or within otic vesicle development [mutant phenotype: PMID 9007247]
- atp1a1a.1 acts causally upstream of or within otic vesicle formation [mutant phenotype: PMID 16566913]
- atp1a1a.1 acts causally upstream of or within extracellular matrix organization [mutant phenotype: PMID 22182522]
- atp1a1a.1 acts causally upstream of or within cardiocyte differentiation [mutant phenotype: PMID 15297381]
- atp1a1a.1 acts causally upstream of or within cell migration involved in heart formation [mutant phenotype: PMID 22182522]
- atp1a1a.1 acts causally upstream of or within midbrain-hindbrain boundary development [mutant phenotype: PMID 16566913]
- atp1a1a.1 acts causally upstream of or within regulation of heart rate [mutant phenotype: PMID 29750993]
- atp1a1a.1 acts causally upstream of or within embryonic body morphogenesis [mutant phenotype: PMID 14602677]
- atp1a1a.1 acts causally upstream of or within regulation of heart contraction [mutant phenotype: PMID 9007249]
- atp1a1a.1 acts causally upstream of or within brain development [mutant phenotype: PMID 14602677]
- atp1a1a.1 acts causally upstream of or within otolith development [mutant phenotype: PMID 16566913]
- atp1a1a.1 acts causally upstream of or within heart development [mutant phenotype: PMID 9007241]
- atp1a1a.1 acts causally upstream of or within determination of left/right symmetry [mutant phenotype: PMID 16628609]
- atp1a1a.1 acts causally upstream of or within ventricular system development [mutant phenotype: PMID 9007238]
- atp1a1a.1 acts causally upstream of or within embryonic heart tube development [mutant phenotype: PMID 22182522]
- atp1a1a.1 acts causally upstream of or within brain morphogenesis [mutant phenotype: PMID 9007241]
Other statements:
- atp1a1a.1 (located in membrane) [author statement without traceable support: PMID 14602677]
- atp1a1a.1 (located in plasma membrane) [author statement without traceable support: PMID 15297381]